Type: synthetic organic

Targets:
carboxyl ester lipase (inhibitor, inhibition; pIC50 5.9; pig; PMID 24556381)
elastase, neutrophil expressed [ELANE] (inhibitor, inhibition; pIC50 5.4; human; PMID 24556381)

Ligand: compound 10f [PMID: 24556381]